iACB23LX: Novel high-quality model of A. baumannii ATCC 17978 (BioModels MODEL2309120001): Carbon metabolism
Organism: Acinetobacter baumannii ATCC 17978
67 reactions and 112 genes.

- Formaldehyde + H2O + NAD+ -> Formate + 2 H+ + NADH in the cytosol. Aldehyde dehydrogenase  formaldehyde  NAD (EC 1.2.1.46), encoded by YP_001084304.1.
- Formate + NAD+ -> CO2 + NADH in the cytosol. Formate dehydrogenase (EC 1.2.1.2), encoded by YP_001085029.1 or YP_001085658.1 or YP_001085659.1.
- 2 Hydrogen peroxide -> 2 H2O + O2 in the cytosol. Catalase (EC 1.11.1.21, 1.11.1.6), encoded by YP_001086373.1.
- D-Glycerate 2-phosphate <-> H2O + Phosphoenolpyruvate in the cytosol. Enolase (EC 4.2.1.11), encoded by YP_001084927.1.
- CO2 + H2O + Phosphoenolpyruvate -> H+ + Oxaloacetate + Phosphate in the cytosol. Phosphoenolpyruvate carboxylase (EC 4.1.1.31), encoded by YP_001086440.1.
- 2-Oxoglutarate + L-Aspartate <-> L-Glutamate + Oxaloacetate in the cytosol. Aspartate transaminase (EC 2.6.1.1), encoded by YP_001084498.1 or YP_001085528.1 or YP_001086361.1.
- 2-Oxoglutarate + L-Alanine <-> L-Glutamate + Pyruvate in the cytosol. L-alanine transaminase (EC 2.6.1.2), encoded by YP_001084498.1.
- L-Glutamate + H2O + NADP+ <-> 2-Oxoglutarate + H+ + NADPH + Ammonium in the cytosol. Glutamate dehydrogenase (NADP) (EC 1.4.1.13, 1.4.1.3, 1.4.1.4), encoded by YP_001084060.1 or YP_001086133.1.
- Isocitrate + NADP+ <-> 2-Oxoglutarate + CO2 + NADPH in the cytosol. Isocitrate dehydrogenase (NADP) (EC 1.1.1.42), encoded by YP_001085495.1 or YP_001085497.1.
- 3-Phosphohydroxypyruvate + L-Glutamate -> 2-Oxoglutarate + O-Phospho-L-serine in the cytosol. Phosphoserine transaminase (EC 2.6.1.52), encoded by YP_001085636.2.
- H2O + O-Phospho-L-serine -> Phosphate + L-Serine in the cytosol. Phosphoserine phosphatase (L-serine) (EC 3.1.3.3), encoded by YP_001083472.1 or YP_001084989.1 or YP_001085516.1 or YP_001086377.1.
- L-Serine + 5,6,7,8-Tetrahydrofolate <-> Glycine + H2O + 5,10-Methylenetetrahydrofolate in the cytosol. Glycine hydroxymethyltransferase, reversible (EC 2.1.2.1), encoded by YP_001084099.1 or YP_001084223.1.
- Glycine + NAD+ + 5,6,7,8-Tetrahydrofolate <-> CO2 + 5,10-Methylenetetrahydrofolate + NADH + Ammonium in the cytosol. Glycine Cleavage System (EC 1.4.4.2, 1.8.1.4, 2.1.2.10), encoded by YP_001084561.1.
- 5,10-Methylenetetrahydrofolate + NADP+ <-> 5,10-Methenyltetrahydrofolate + NADPH in the cytosol. Methylenetetrahydrofolate dehydrogenase (NADP) (EC 1.5.1.5), encoded by YP_001085692.1.
- H2O + 5,10-Methenyltetrahydrofolate <-> 10-Formyltetrahydrofolate + H+ in the cytosol. Methenyltetrahydrofolate cyclohydrolase (EC 1.5.1.15, 3.5.4.9), encoded by YP_001085692.1.
- H2O + 5,10-Methenyltetrahydrofolate -> 10-Formyltetrahydrofolate + H+ in the cytosol. Methenyltetrahydrofolate cyclohydrolase (EC 1.5.1.15, 3.5.4.9), encoded by YP_001085692.1.
- H+ + 5,10-Methylenetetrahydrofolate + NADH -> 5-Methyltetrahydrofolate + NAD+ in the cytosol. 5,10-methylenetetrahydrofolate reductase (NADH) (EC 1.5.1.20), encoded by YP_001084806.1 or YP_001085359.1.
- Acetyl-CoA + L-Serine <-> O-Acetyl-L-serine + CoA in the cytosol. Serine O-acetyltransferase (EC 2.3.1.30), encoded by YP_001083151.1 or YP_001084437.1 or YP_001084493.1.
- O-Acetyl-L-serine + Hydrogen sulfide -> Acetate + L-Cysteine in the cytosol. Cysteine synthase (EC 2.5.1.47, 2.5.1.65), encoded by YP_001083260.1 or YP_001083630.1.
- Acetate + ATP <-> Acetyl phosphate + ADP in the cytosol. Acetate kinase (EC 2.7.2.1, 2.7.2.15), encoded by YP_001083539.1.
- Acetyl-CoA + Phosphate <-> Acetyl phosphate + CoA in the cytosol. Phosphotransacetylase (EC 2.3.1.8), encoded by YP_001083538.1 or YP_001085362.2.
- Acetate + ATP + CoA -> Acetyl-CoA + AMP + Diphosphate in the cytosol. Acetyl-CoA synthetase (EC 6.2.1.1), encoded by YP_001083193.1 or YP_001085177.1 or YP_001086300.1.
- 2 Acetyl-CoA <-> Acetoacetyl-CoA + CoA in the cytosol. Acetyl-CoA C-acetyltransferase (EC 2.3.1.9), encoded by YP_001084758.1 or YP_001085850.1 or YP_001085860.1.
- Acetoacetyl-CoA + H+ + NADH <-> (S)-3-Hydroxybutanoyl-CoA + NAD+ in the cytosol. 3-hydroxyacyl-CoA dehydrogenase (acetoacetyl-CoA) (EC 1.1.1.35), encoded by YP_001084291.1 or YP_001085179.1.
- Acetoacetyl-CoA + H+ + NADPH <-> (S)-3-Hydroxybutanoyl-CoA + NADP+ in the cytosol. 3-Hydroxybutanoyl-CoA:NADP+ oxidoreductase (EC 1.1.1.157, 1.1.1.35), encoded by YP_001084373.1.
- Acetyl-CoA + ATP + Bicarbonate -> ADP + H+ + Malonyl CoA + Phosphate in the cytosol. Acetyl-CoA carboxylase (EC 6.4.1.2), encoded by YP_001085040.1 or (YP_001083659.1 and YP_001084300.1) or (YP_001083659.1 and YP_001084403.1) or (YP_001083659.1 and YP_001085040.1) or (YP_001084300.1 and YP_001085039.1) or (YP_001084300.1 and YP_001085040.1) or (YP_001084300.1 and YP_001085877.1) or (YP_001084403.1 and YP_001085039.1) or (YP_001084403.1 and YP_001085040.1) or (YP_001084403.1 and YP_001085877.1) or (YP_001085039.1 and YP_001085040.1) or (YP_001085040.1 and YP_001085877.1).
- Acetyl-CoA + H2O + Oxaloacetate -> Citrate + CoA + H+ in the cytosol. Citrate synthase (EC 2.3.3.1, 2.3.3.16, 2.3.3.3), encoded by YP_001085725.1.
- Citrate <-> Isocitrate in the cytosol. Aconitate hydratase (EC 4.2.1.3), encoded by YP_001083171.2 or YP_001083613.1 or YP_001085155.1.
- Isocitrate -> Glyoxylate + Succinate in the cytosol. Isocitrate lyase (EC 4.1.3.1), encoded by YP_001084042.1.
- Acetyl-CoA + Glyoxylate + H2O -> CoA + H+ + L-Malate in the cytosol. Malate synthase (EC 2.3.3.9), encoded by YP_001084630.1.
- Fumarate + H2O <-> L-Malate in the cytosol. Fumarase (EC 4.2.1.2), encoded by YP_001083537.1 or YP_001085015.1.
- L-Malate + NAD+ <-> H+ + NADH + Oxaloacetate in the cytosol. Malate dehydrogenase (EC 1.1.1.299, 1.1.1.37), encoded by YP_001086024.1.
- L-Malate + NAD+ -> CO2 + NADH + Pyruvate in the cytosol. Malic enzyme (NAD) (EC 1.1.1.38, 1.1.1.39), encoded by YP_001083225.2 or YP_001085362.2.
- ATP + H2O + Pyruvate -> AMP + 2 H+ + Phosphoenolpyruvate + Phosphate in the cytosol. Phosphoenolpyruvate synthase (EC 2.7.9.2), encoded by YP_001085193.1.
- ADP + H+ + Phosphoenolpyruvate -> ATP + Pyruvate in the cytosol. Pyruvate kinase (EC 2.7.1.40), encoded by YP_001083580.1.
- L-Malate + NADP+ -> CO2 + NADPH + Pyruvate in the cytosol. Malic enzyme (NADP) (EC 1.1.1.40), encoded by YP_001083225.2 or YP_001085362.2.
- ATP + CoA + Succinate <-> ADP + Phosphate + Succinyl-CoA in the cytosol. Succinyl-CoA synthetase (ADP-forming) (EC 6.2.1.5), encoded by YP_001085733.1 and YP_001085734.1.
- L-Serine -> Ammonium + Pyruvate in the cytosol. L-serine deaminase (EC 4.3.1.15, 4.3.1.17, 4.3.1.19), encoded by YP_001084364.1 or YP_001084945.1 or YP_001085415.1 or YP_001085805.1.
- D-Fructose 1,6-bisphosphate <-> Dihydroxyacetone phosphate + Glyceraldehyde 3-phosphate in the cytosol. Fructose-bisphosphate aldolase (EC 4.1.2.13), encoded by YP_001084573.2.
- Dihydroxyacetone phosphate <-> Glyceraldehyde 3-phosphate in the cytosol. Triose-phosphate isomerase (EC 5.3.1.1), encoded by YP_001083396.1.
- Glyceraldehyde 3-phosphate + NAD+ + Phosphate <-> 3-Phospho-D-glyceroyl phosphate + H+ + NADH in the cytosol. Glyceraldehyde-3-phosphate dehydrogenase (EC 1.2.1.12, 1.2.1.59), encoded by YP_001085521.1.
- 3-Phospho-D-glycerate + ATP <-> 3-Phospho-D-glyceroyl phosphate + ADP in the cytosol. Phosphoglycerate kinase (EC 2.7.2.3), encoded by YP_001084572.1.
- Glyceraldehyde 3-phosphate + Sedoheptulose 7-phosphate <-> D-Erythrose 4-phosphate + D-Fructose 6-phosphate in the cytosol. Transaldolase (EC 2.2.1.2), encoded by YP_001085094.1.
- D-Erythrose 4-phosphate + D-Xylulose 5-phosphate <-> D-Fructose 6-phosphate + Glyceraldehyde 3-phosphate in the cytosol. Transketolase (EC 2.2.1.1), encoded by YP_001084549.1 or (YP_001084003.1 and YP_001084004.1).
- Alpha-D-Ribose 5-phosphate + D-Xylulose 5-phosphate <-> Glyceraldehyde 3-phosphate + Sedoheptulose 7-phosphate in the cytosol. Transketolase (EC 2.2.1.1), encoded by YP_001084549.1 or (YP_001084003.1 and YP_001084004.1).
- D-Fructose 1,6-bisphosphate + H2O -> D-Fructose 6-phosphate + Phosphate in the cytosol. Fructose-bisphosphatase (EC 3.1.3.11), encoded by YP_001085615.1.
- Formamide + H2O -> Formate + Ammonium in the cytosol. FORAMD (EC 3.5.1.49), no gene assigned.
- ATP + D-Gluconate -> 6-Phospho-D-gluconate + ADP + H+ in the cytosol. Gluconokinase (EC 2.7.1.12), encoded by YP_001083543.1.
- 6-Phospho-D-gluconate -> 2-Dehydro-3-deoxy-D-gluconate 6-phosphate + H2O in the cytosol. 6-phosphogluconate dehydratase (EC 4.2.1.12), encoded by YP_001083540.1.
- 2-Dehydro-3-deoxy-D-gluconate 6-phosphate -> Glyceraldehyde 3-phosphate + Pyruvate in the cytosol. 2-dehydro-3-deoxy-phosphogluconate aldolase (EC 4.1.2.14, 4.1.2.55), encoded by YP_001083541.1.
- 3-Hydroxypropionyl-CoA <-> H2O + Propenoyl-CoA in the cytosol. 3-Hydroxypropionyl-CoA hydro-lyase (EC 4.2.1.116, 4.2.1.17), encoded by YP_001083195.1 or YP_001083196.1 or YP_001083628.1 or YP_001083975.1 or YP_001084143.1 or YP_001084371.1 or YP_001084372.1 or YP_001084404.1 or YP_001084597.1 or YP_001085567.1 or YP_001086009.1.
- H+ + Hydroxypyruvate + NADH -> (R)-Glycerate + NAD+ in the cytosol. Hydroxypyruvate reductase (NADH) (EC 1.1.1.26, 1.1.1.29, 1.1.1.81), encoded by YP_001085273.1.
- ATP + (R)-Glycerate -> 3-Phospho-D-glycerate + ADP + H+ in the cytosol. Glycerate kinase (EC 2.7.1.31), encoded by YP_001085660.1.
- 3-Phospho-D-glycerate + NAD+ -> 3-Phosphohydroxypyruvate + H+ + NADH in the cytosol. Phosphoglycerate dehydrogenase (EC 1.1.1.95), encoded by YP_001086151.1.
- D-Glycerate 2-phosphate <-> 3-Phospho-D-glycerate in the cytosol. Phosphoglycerate mutase (EC 5.4.2.1, 5.4.2.11, 5.4.2.12), encoded by YP_001083307.1.
- CoA + Malonate semialdehyde + NAD+ -> Acetyl-CoA + CO2 + NADH in the cytosol. Methylmalonate-semialdehyde dehydrogenase (malonic semialdehyde) (EC 1.2.1.18, 1.2.1.27), encoded by YP_001085261.1.
- 6-phospho-D-glucono-1,5-lactone + H2O -> 6-Phospho-D-gluconate + H+ in the cytosol. 6-phosphogluconolactonase (EC 3.1.1.31), encoded by YP_001085081.1.
- 2-Phosphoglycolate + H2O -> Glycolate + Phosphate in the cytosol. Phosphoglycolate phosphatase (EC 3.1.3.18), encoded by YP_001083132.1 or YP_001083350.1 or YP_001083463.1 or YP_001083862.1 or YP_001084293.1 or YP_001084687.1 or YP_001086390.1.
- ATP + Bicarbonate + Propanoyl-CoA -> ADP + H+ + (S)-Methylmalonyl-CoA + Phosphate in the cytosol. Propionyl-CoA carboxylase (EC 6.4.1.3), encoded by YP_001086011.1.
- ATP + Alpha-D-Ribose 5-phosphate <-> AMP + H+ + 5-Phospho-alpha-D-ribose 1-diphosphate in the cytosol. Phosphoribosylpyrophosphate synthetase (EC 2.7.6.1), encoded by YP_001083869.1 or YP_001084810.1.
- Alpha-D-Ribose 5-phosphate <-> D-Ribulose 5-phosphate in the cytosol. Ribose-5-phosphate isomerase (EC 5.3.1.6), encoded by YP_001084944.1.
- D-Ribulose 5-phosphate <-> D-Xylulose 5-phosphate in the cytosol. Ribulose 5-phosphate 3-epimerase (EC 5.1.3.1), encoded by YP_001083751.1.
- Crotonoyl-CoA + H+ + NADH -> Butanoyl-CoA + NAD+ in the cytosol. Acyl-CoA dehydrogenase (butanoyl-CoA) (EC 1.3.1.44, 1.3.1.9, 1.3.99.2), encoded by YP_001083454.1 or YP_001086010.1.
- Butanoyl-CoA + FAD -> Crotonoyl-CoA + FADH2 + 2 H+ in the cytosol. Acyl-CoA dehydrogenase (butanoyl-CoA) (EC 1.3.3.6, 1.3.8.1, 1.3.8.7, 1.3.99.-, 1.3.99.3), encoded by YP_001083194.1 or YP_001084846.1 or YP_001086010.1.
- S-Formylglutathione + H2O -> Formate + Reduced glutathione + H+ in the cytosol. S-Formylglutathione hydralase (EC 3.1.2.12), encoded by YP_001083749.1.
- Formaldehyde + Reduced glutathione + H+ -> Hydroxymethylglutathione in the cytosol. Formaldehyde glutathione ligase (EC 4.4.1.22), spontaneous (no gene).
- Hydroxymethylglutathione + NAD+ -> 2 H+ + S-Formylglutathione + NADH in the cytosol. Formaldehyde dehydrogenase (EC 1.1.1.284), encoded by YP_001084304.1.

Genes: YP_001084758.1, YP_001085850.1, YP_001085860.1, YP_001085040.1, YP_001083659.1, YP_001084300.1, YP_001084403.1, YP_001085039.1, YP_001085877.1, YP_001083539.1, YP_001083454.1, YP_001086010.1, YP_001083194.1, YP_001084846.1, YP_001083171.2, YP_001083613.1, YP_001085155.1, YP_001083193.1, YP_001085177.1, YP_001086300.1, YP_001084498.1, YP_001084304.1, YP_001085528.1, YP_001086361.1, YP_001086373.1, YP_001085725.1, YP_001083260.1, YP_001083630.1, YP_001083541.1, YP_001083540.1, YP_001084927.1, YP_001084573.2, YP_001085615.1, YP_001085029.1, YP_001085658.1, YP_001085659.1, YP_001083537.1, YP_001085015.1, YP_001085521.1, YP_001084099.1, YP_001084223.1, YP_001084060.1, YP_001086133.1, YP_001085660.1, YP_001084561.1, YP_001083543.1, YP_001084291.1, YP_001085179.1, YP_001084373.1, YP_001083195.1, YP_001083196.1, YP_001083628.1, YP_001083975.1, YP_001084143.1, YP_001084371.1, YP_001084372.1, YP_001084404.1, YP_001084597.1, YP_001085567.1, YP_001086009.1, YP_001085273.1, YP_001085495.1, YP_001085497.1, YP_001084042.1, YP_001084630.1, YP_001086024.1, YP_001083225.2, YP_001085362.2, YP_001085261.1, YP_001085692.1, YP_001084806.1, YP_001085359.1, YP_001086151.1, YP_001084572.1, YP_001085081.1, YP_001083132.1, YP_001083350.1, YP_001083463.1, YP_001083862.1, YP_001084293.1, YP_001084687.1, YP_001086390.1, YP_001083307.1, YP_001086440.1, YP_001086011.1, YP_001085193.1, YP_001083869.1, YP_001084810.1, YP_001085636.2, YP_001083472.1, YP_001084989.1, YP_001085516.1, YP_001086377.1, YP_001083538.1, YP_001083580.1, YP_001083751.1, YP_001084944.1, YP_001083151.1, YP_001084437.1, YP_001084493.1, YP_001084364.1, YP_001084945.1, YP_001085415.1, YP_001085805.1, YP_001085733.1, YP_001085734.1, YP_001085094.1, YP_001084549.1, YP_001084003.1, YP_001084004.1, YP_001083396.1, YP_001083749.1